An enzyme

This enzyme is Transferred to 3.4.21.60.
EC 3.4.99.28
Class: Hydrolases > Acting on peptide bonds (peptidases) > Endopeptidases of unknown catalytic mechanism (sub-subclass is currently empty)

Comment
- Transferred entry: Oxyuranus scutellatus prothrombin-activating proteinase. Now EC 3.4.21.60, scutelarin

History
- EC 3.4.99.28 created 1978, deleted 1992
